Pathway: 1,4-dihydroxy-2-naphthoate biosynthesis
Organism: Prochlorococcus marinus (strain MIT 9215)

Class: Quinol/quinone metabolism

Sub-pathway: 1,4-dihydroxy-2-naphthoate from chorismate
Step 2 of 7: 2-succinyl-5-enolpyruvyl-6-hydroxy-3-cyclohexene-1-carboxylate synthase, gene menD (P9215_06891), UniProt A8G3X3, EC 2.2.1.9
  isochorismate + 2-oxoglutarate + H(+) = 5-enolpyruvoyl-6-hydroxy-2-succinyl-cyclohex-3-ene-1-carboxylate + CO2 [RHEA:25593]
  Cofactors: Mg(2+), Mn(2+), thiamine diphosphate
  Function: Catalyzes the thiamine diphosphate-dependent decarboxylation of 2-oxoglutarate and the subsequent addition of the resulting succinic semialdehyde-thiamine pyrophosphate anion to isochorismate to yield 2-succinyl-5-enolpyruvyl-6-hydroxy-3-cyclohexene-1-carboxylate (SEPHCHC).
  Evidence for the pathway: by sequence model
Step 7 of 7: 1,4-dihydroxy-2-naphthoyl-CoA hydrolase, gene P9215_01911, UniProt A8G2H9, EC 3.1.2.28
  1,4-dihydroxy-2-naphthoyl-CoA + H2O = 1,4-dihydroxy-2-naphthoate + CoA + H(+) [RHEA:26309]
  Function: Catalyzes the hydrolysis of 1,4-dihydroxy-2-naphthoyl-CoA (DHNA-CoA) to 1,4-dihydroxy-2-naphthoate (DHNA), a reaction involved in phylloquinone (vitamin K1) biosynthesis.
  Evidence for the pathway: by sequence model
